Temozolomide
Mus musculus, Comparative Toxicogenomics Database, MeSH D000077204

Temozolomide results in increased phosphorylation of protein:
- Akt1, Gsk3b (PMID 31758290)

Temozolomide results in decreased phosphorylation of protein:
- Ctnnb1 (PMID 31758290)
- Mtor (PMID 22530672)

Temozolomide results in increased mutagenesis of:
- B4galnt2 (PMID 20025921)

Temozolomide results in increased mutagenesis of gene:
- Hprt1 (PMID 17116724)

Temozolomide results in decreased activity of protein:
- Mgmt (PMID 10753191)

Interactions in context:
- 2-(4-morpholinyl)-8-phenyl-4H-1-benzopyran-4-one inhibits the reaction [Temozolomide results in increased phosphorylation of AKT1 protein] (PMID 31758290)
- MSH2 gene mutant form promotes the reaction [Temozolomide results in increased mutagenesis of B4GALNT2] (PMID 20025921)
- [Temozolomide co-treated with O(6)-benzylguanine] results in increased expression of BAX protein (PMID 20980775)
- TRP53 protein affects the reaction [[Temozolomide co-treated with O(6)-benzylguanine] results in increased expression of BAX protein] (PMID 20980775)
- [Temozolomide co-treated with O(6)-benzylguanine] results in decreased expression of BCL2 protein (PMID 20980775)
- TRP53 protein mutant form inhibits the reaction [[Temozolomide co-treated with O(6)-benzylguanine] results in decreased expression of BCL2 protein] (PMID 20980775)
- [Temozolomide co-treated with O(6)-benzylguanine] results in increased expression of CDKN1A protein (PMID 20980775)
- TRP53 protein affects the reaction [[Temozolomide co-treated with O(6)-benzylguanine] results in increased expression of CDKN1A protein] (PMID 20980775)
- [Temozolomide co-treated with O(6)-benzylguanine] results in decreased expression of CDKN1B protein (PMID 20980775)
- 2-(4-morpholinyl)-8-phenyl-4H-1-benzopyran-4-one inhibits the reaction [Temozolomide results in decreased phosphorylation of CTNNB1 protein] (PMID 31758290)
- 2-(4-morpholinyl)-8-phenyl-4H-1-benzopyran-4-one inhibits the reaction [Temozolomide results in increased phosphorylation of GSK3B protein] (PMID 31758290)
- H2AX protein results in decreased susceptibility to Temozolomide (PMID 21555580)
- MGMT protein inhibits the reaction [Temozolomide results in increased mutagenesis of HPRT1 gene] (PMID 17116724)
- MLH1 protein affects the susceptibility to Temozolomide (PMID 12967659)
- MPG affects the reaction [MSH2 results in decreased susceptibility to Temozolomide] (PMID 20025921)
- MSH2 results in decreased susceptibility to Temozolomide (PMID 20025921)
- Resveratrol promotes the reaction [Temozolomide results in decreased phosphorylation of MTOR protein] (PMID 22530672)
- TSC1 protein affects the reaction [Resveratrol promotes the reaction [Temozolomide results in decreased phosphorylation of MTOR protein]] (PMID 22530672)
- TSC1 protein affects the reaction [Temozolomide results in decreased phosphorylation of MTOR protein] (PMID 22530672)
- PARP1 protein results in decreased susceptibility to Temozolomide (PMID 21555580)
- PMS2 protein affects the susceptibility to Temozolomide (PMID 12967659)
- TRP53 protein results in increased susceptibility to [Temozolomide co-treated with O(6)-benzylguanine] (PMID 20980775)

Effects on cell and tissue processes:
- Resveratrol promotes the reaction [Temozolomide results in increased apoptotic process], in Embryo, Mammalian, Fibroblasts (PMID 22530672)
- Temozolomide results in increased apoptotic process, in Intestine, Small, Epithelium (PMID 10753191)
- Temozolomide results in increased apoptotic process, in Pituitary Gland, Cell Line, Tumor (PMID 20469984)
- Temozolomide results in increased apoptotic process, in Embryo, Mammalian, Fibroblasts (PMID 22530672)
- TSC1 protein affects the reaction [Resveratrol promotes the reaction [Temozolomide results in increased apoptotic process]], in Embryo, Mammalian, Fibroblasts (PMID 22530672)
- TSC1 protein affects the reaction [Temozolomide results in increased apoptotic process], in Embryo, Mammalian, Fibroblasts (PMID 22530672)
- Temozolomide results in decreased cell population proliferation, in Pituitary Gland, Cell Line, Tumor (PMID 20469984)
- FH535 promotes the reaction [Temozolomide results in decreased cellular metabolic process], in Astrocytes, Cell Line, Transformed (PMID 31758290)
- Temozolomide results in decreased cellular metabolic process, in Astrocytes, Cell Line, Transformed (PMID 31758290)
- [N-(oxo-5,6-dihydrophenanthridin-2-yl)-N,N-dimethylacetamide hydrochloride co-treated with Temozolomide] results in increased negative regulation of cell population proliferation, in Melanocytes, Cell Line, Tumor (PMID 31133874)
- N-(oxo-5,6-dihydrophenanthridin-2-yl)-N,N-dimethylacetamide hydrochloride promotes the reaction [Temozolomide results in increased negative regulation of mitochondrial fusion], in Melanocytes, Cell Line, Tumor (PMID 31133874)
- PARP1 gene mutant form promotes the reaction [Temozolomide results in increased negative regulation of mitochondrial fusion], in Melanocytes, Cell Line, Tumor (PMID 31133874)
- Temozolomide results in increased negative regulation of mitochondrial fusion, in Melanocytes, Cell Line, Tumor (PMID 31133874)
- [N-(oxo-5,6-dihydrophenanthridin-2-yl)-N,N-dimethylacetamide hydrochloride co-treated with Temozolomide] results in increased nuclear fragmentation involved in apoptotic nuclear change, in Melanocytes, Cell Line, Tumor (PMID 31133874)
- [N-(oxo-5,6-dihydrophenanthridin-2-yl)-N,N-dimethylacetamide hydrochloride co-treated with Temozolomide] results in increased positive regulation of apoptotic process, in Melanocytes, Cell Line, Tumor (PMID 31133874)
- [PARP1 gene mutant form results in increased susceptibility to Temozolomide] which results in increased positive regulation of mitochondrial membrane potential, in Melanocytes, Cell Line, Tumor (PMID 31133874)
- [N-(oxo-5,6-dihydrophenanthridin-2-yl)-N,N-dimethylacetamide hydrochloride results in increased response to antineoplastic agent] which results in increased susceptibility to Temozolomide, in Melanocytes, Cell Line, Tumor (PMID 31133874)
